Reaction: a protein with sequence GKFKK (MNXM21349) + a protein with sequence SGVFTQ (MNXM21351) = a protein with sequence SGVTFQGKFKK (MNXM21352) + H2O (WATER)
Not balanced or not checked.

The same reaction in each source database:
- MetaCyc: H2O + a protein with sequence SGVTFQGKFKK => a protein with sequence SGVFTQ + a protein with sequence GKFKK
- ModelSEED: H2O + Protein-with-sequence-SGVTFQGKFKK = Protein-with-sequence-GKFKK + Protein-with-sequence-SGVFTQ

Names: SARS coronavirus main proteinase
EC numbers: 3.4.22.69 (SARS coronavirus main proteinase)
Source identifiers: MetaCyc RXN-11144, ModelSEED rxn44050
MetaNetX MNXR116734
